Reaction: H2O + GTP <-> Phosphate + GDP (SABIO-RK)

Bamboo mosaic virus: RNA helicase (EC 3.6.4.13), O37174. Source: Mutational analysis of a helicase motif-based RNA 5'-triphosphatase/NTPase from bamboo mosaic virus (PMID 17585982).
  GTP + H2O => GDP + Phosphate; cofactor Mg2+; rate law Michaelis-Menten; recombinant; pH 7.5, 20 °C; concentration(Mg2+) 0.005 M, concentration(GTP) 0.0001 to 0.003 M, Km(GTP) 0.00021 M, kcat/Km(GTP) 1.7e-07 M s^-1, kcat 35 s^-1, concentration(unknown compound) 1e-08 M
Escherichia coli: tRNAMet cytidine acetyltransferase (EC 2.3.1.193), tmcA (P76562). Source: The RNA acetyltransferase driven by ATP hydrolysis synthesizes N4-acetylcytidine of tRNA anticodon (PMID 18668122).
  H2O + GTP => GDP + Phosphate; activated by Acetyl-CoA, tRNA(Met); rate law Michaelis-Menten; recombinant; pH 7.8; kcat/Km(GTP) 807 M^-1 s^-1, concentration(unknown compound) 1e-06 M, kcat 0.0537 s^-1, concentration(tRNA(Met)) 2.5e-06 M, Km(GTP) 6.66e-05 M, concentration(GTP) 1e-07 to 0.00025 M, concentration(Acetyl-CoA) 0.0002 M
  GTP + H2O => GDP + Phosphate; activated by Acetyl-CoA; rate law Michaelis-Menten; recombinant; pH 7.8; Km(GTP) 8.87e-05 M, concentration(Acetyl-CoA) 0.0002 M, kcat/Km(GTP) 714 M^-1 s^-1, kcat 0.0633 s^-1, concentration(unknown compound) 1e-06 M, concentration(GTP) 1e-07 to 0.00025 M
  H2O + GTP => GDP + Phosphate; activated by tRNA(Met); rate law Michaelis-Menten; recombinant; pH 7.8; concentration(GTP) 1e-07 to 0.00025 M, concentration(unknown compound) 1e-06 M, concentration(tRNA(Met)) 2.5e-06 M, kcat/Km(GTP) 267 M^-1 s^-1, Km(GTP) 0.000107 M, kcat 0.0287 s^-1
  GTP + H2O => Phosphate + GDP; rate law Michaelis-Menten; recombinant; pH 7.8; kcat/Km(GTP) 215 M^-1 s^-1, kcat 0.0252 s^-1, concentration(unknown compound) 1e-06 M, concentration(GTP) 1e-07 to 0.00025 M, Km(GTP) 0.000117 M
Escherichia coli: sulfate adenylyltransferase (EC 2.7.7.4), cysD (P21156), cysN (P23845), cysD (P21156). Source: Allosteric and catalytic functions of the PPi-binding motif in the ATP sulfurylase-GTPase system (PMID 14506286).
  H2O + GTP => Phosphate + GDP; activated by AMP
  H2O + GTP => GDP + Phosphate; activated by Diphosphate
  values for wildtype, pH 8.0, 25.0 °C: Km(GTP) 5.1e-05 M, Km(GTP) 9e-06 M, kcat(GTP) 2.1 s^-1, kcat(GTP) 0.33 s^-1
  values for mutant S40A, pH 8.0, 25.0 °C: Km(GTP) 8.3e-05 M, Km(GTP) 0.00017 M, kcat(GTP) 1 s^-1, kcat(GTP) 0.25 s^-1
  values for mutant D39A, pH 8.0, 25.0 °C: Km(GTP) 0.00024 M, Km(GTP) 0.00029 M, kcat(GTP) 3.6 s^-1, kcat(GTP) 0.24 s^-1
  values for mutant G37A, pH 8.0, 25.0 °C: Km(GTP) 0.0001 M, Km(GTP) 0.00011 M, kcat(GTP) 1.87 s^-1, kcat(GTP) 0.035 s^-1
  values for mutant S35A, pH 8.0, 25.0 °C: Km(GTP) 5e-05 M, Km(GTP) 8.5e-05 M, kcat(GTP) 1.5 s^-1, kcat(GTP) 0.24 s^-1
Escherichia coli: sulfate adenylyltransferase (EC 2.7.7.4), cysD (P21156), cysN (P23845), cysN (P23845). Source: Allosteric and catalytic functions of the PPi-binding motif in the ATP sulfurylase-GTPase system (PMID 14506286).
  GTP + H2O => Phosphate + GDP; activated by AMP; recombinant; pH 8, 25 °C; Kd(AMP) 0.00022 ± 2e-05 M, concentration(unknown compound) 4.1e-07 M, Kd(AMP) 0.00049 ± 6e-05 M, Ki(GTP) 0.00012 ± 1e-05 M, concentration(AMP) 0.0001 to 0.002 M, kcat 2.1 ± 0.05 s^-1, concentration(GTP) 2e-05 to 0.0005 M, Km(GTP) 5.1e-05 ± 3e-06 M
  H2O + GTP => GDP + Phosphate; activated by AMP
  GTP + H2O => GDP + Phosphate; activated by Diphosphate; recombinant; pH 8, 25 °C; Kd(Diphosphate) 2.2e-05 ± 2e-06 M, kcat 0.33 ± 0.008 s^-1, Km(GTP) 9e-06 ± 2e-06 M, concentration(unknown compound) 4e-07 M, Ki(GTP) 6e-05 ± 8e-06 M, concentration(Diphosphate) 0.001 to 0.005 M, concentration(GTP) 2e-05 to 0.0005 M, Kd(Diphosphate) 0.00015 ± 4e-05 M
  H2O + GTP => GDP + Phosphate; activated by Diphosphate
  GTP + H2O => Phosphate + GDP; activated by Diphosphate
Escherichia coli: Metalloendopeptidases (EC 3.4.24), ftsH (P0AAI3). Source: Coupled kinetics of ATP and peptide hydrolysis by Escherichia coli FtsH protease (PMID 12962509).
  GTP + H2O => GDP + Phosphate; rate law Michaelis-Menten; recombinant; pH 8, 37 °C; kcat 0.5333 ± 0.08333 s^-1, concentration(unknown compound) 2e-07 M, kcat/Km(GTP) 66.67 M^-1 s^-1, concentration(GTP) 0 to 0.0002 M, Km(GTP) 0.0073 ± 0.002 M
Escherichia coli: In phosphorous-containing anhydrides (EC 3.6.1), rsgA (P39286). Source: YjeQ, an essential, conserved, uncharacterized protein from Escherichia coli, is an unusual GTPase with circularly permuted G-motifs and marked burst kinetics (PMID 12220175).
  H2O + GTP => GDP + Phosphate; rate law Michaelis-Menten; recombinant; pH 7.5, 23 °C; Km(GTP) 0.00012 ± 0.0001 M, kcat/Km(GTP) 22 M^-1 s^-1, concentration(GTP) 1e-05 to 0.005 M, concentration(unknown compound) 1e-06 M, kcat 0.002611 ± 0.0001111 s^-1
  H2O + GTP => GDP + Phosphate
  GTP + H2O => GDP + Phosphate; rate law Michaelis-Menten; recombinant; pH 7.5, 23 °C; Km(GTP) 0.00041 ± 0.0001 M, kcat 0.00225 ± 0.0001667 s^-1, concentration(unknown compound) 1e-06 M, concentration(GTP) 1e-05 to 0.005 M, kcat/Km(GTP) 5.5 M^-1 s^-1
Escherichia coli: Acting on GTP to facilitate cellular and subcellular movement (EC 3.6.5), era (P06616). Source: Expression and characterization of RNase III and Era proteins. Products of the rnc operon of Escherichia coli (PMID 2105934).
  H2O + GTP => Phosphate + GDP; rate law Michaelis-Menten; recombinant; pH 8, 37 °C; Kd(GDP) 1e-06 M, concentration(GTP) 2.5e-06 to 4e-05 M, Km(GTP) 9e-06 M, Vmax 0.0001633 mol s^-1 mol^-1, Kd(GTP) 5.5e-06 M
Helicobacter pylori: adenosinetriphosphatase (EC 3.6.1.3), HP_1079 (O25711). Source: Biochemical Characterization of Hypothetical Proteins from Helicobacter pylori (PMID 23825549).
  GTP + H2O => Phosphate + GDP; rate law Michaelis-Menten; pH 6, 30 °C; kcat 0.0095 ± 0.002 s^-1, Km(GTP) 0.00058 ± 5e-05 M, kcat/Km(GTP) 20 M^-1 s^-1, Vmax 0.002033 ± 0.0001833 M s^-1, concentration(unknown compound) 1.2e-08 M, concentration(GTP) 0 to 0.005 M
Homo sapiens: acid phosphatase (EC 3.1.3.2), ACP5 (P13686). Source: Purification and characterization of a tartrate-resistant acid phosphatase from human osteoclastomas (PMID 2775236).
  H2O + GTP => Phosphate + GDP; tissue osteoclastoma cell; rate law Michaelis-Menten; pH 5.7, 25 °C; kcat 113 s^-1, Km(GTP) 0.00026 M, concentration(GTP) 0.00025 to 0.004 M, kcat/Km(GTP) 434 M^-1 s^-1, concentration(unknown compound) 0.00025 to 0.004 M
Homo sapiens: nucleoside-triphosphatase (EC 3.6.1.15), NTPCR (Q9BSD7). Source: NMR structure and functional characterization of a human cancer-related nucleoside triphosphatase (PMID 17291528).
  GTP + H2O => Phosphate + GDP; rate law Michaelis-Menten; recombinant; pH 7, 25 °C; kcat/Km(GTP) 1700 ± 400 M^-1 s^-1, concentration(GTP) 8e-06 to 0.00015 M, concentration(unknown compound) 5e-06 M, Km(GTP) 4e-06 ± 1e-06 M, kcat 0.0076 ± 0.0003 s^-1
Homo sapiens: Acting on GTP to facilitate cellular and subcellular movement (EC 3.6.5), HRAS (P01112). Source: Expression and characterization of RNase III and Era proteins. Products of the rnc operon of Escherichia coli (PMID 2105934).
  GTP + H2O => Phosphate + GDP; recombinant; pH 8, 37 °C; Kd(GTP) 1e-07 M, Kd(GDP) 1e-07 M, Km(GTP) 2e-07 M
Homo sapiens: signal-recognition-particle GTPase (EC 3.6.5.4), MMAA (Q8IVH4). Source: Protein destabilization and loss of protein-protein interaction are fundamental mechanisms in cblA-type methylmalonic aciduria (PMID 28497574).
  H2O + GTP => GDP + Phosphate; rate law Michaelis-Menten; recombinant; 22 °C; Km(GTP) 4.2e-05 ± 9e-06 M, concentration(unknown compound) 2e-05 M, Vmax 1.597e-12 ± 3.833e-14 mol/s, kcat 0.00335 ± 8.333e-05 s^-1, kcat/Km(GTP) 80.17 M^-1 s^-1, concentration(GTP) 0.0001 to 0.0025 M
  H2O + GTP => GDP + Phosphate
  GTP + H2O => GDP + Phosphate
  GTP + H2O => Phosphate + GDP
  H2O + GTP => Phosphate + GDP
Mus musculus: Acting on GTP to facilitate cellular and subcellular movement (EC 3.6.5), Gbp3 (Q61107). Source: Cloning, expression, and characterization of a novel guanylate-binding protein, GBP3 in murine erythroid progenitor cells (PMID 9659399).
  H2O + GTP => Phosphate + GDP; tissue spleen; recombinant; 37 °C; Vmax 3.5e-07 ± 8.333e-09 mol s^-1 g^-1, concentration(GTP) 1.5e-05 to 0.00018 M, concentration(unknown compound) 0.2 mg/ml, Km(GTP) 7.7e-05 ± 4e-06 M
Mycobacterium tuberculosis: signal-recognition-particle GTPase (EC 3.6.5.4), ftsY (P9WGD9). Source: Essential biochemical, biophysical and computational inputs on efficient functioning of Mycobacterium tuberculosis H37Rv FtsY (PMID 33412199).
  GTP + H2O => GDP + Phosphate; cofactor Mg2+; rate law Michaelis-Menten; recombinant; 37 °C; concentration(unknown compound) 2e-06 M, kcat/Km(GTP) 410 to 470 ± 200 M^-1 s^-1, concentration(GTP) 5e-05 to 0.0002 M, Km(GTP) 4.012e-05 ± 9.22e-06 M, concentration(Mg2+) 0.01 M, Vmax 0.0003375 ± 8.6e-05 M s^-1 g^-1, kcat 0.012 ± 0.003 s^-1
  H2O + GTP => Phosphate + GDP; cofactor Mg2+; rate law Michaelis-Menten; recombinant; 37 °C; Km(GTP) 4.088e-05 ± 8.97e-06 M, kcat/Km(GTP) 200 ± 50 M^-1 s^-1, kcat 0.0037 ± 8e-05 s^-1, Vmax 0.000267 ± 3.283e-05 M s^-1 g^-1, concentration(GTP) 5e-05 to 0.0002 M, concentration(unknown compound) 2e-06 M, concentration(Mg2+) 0.02 M
  H2O + GTP => GDP + Phosphate; cofactor Mg2+; rate law Michaelis-Menten; recombinant; 37 °C; kcat 0.0088 ± 0.0003 s^-1, Km(GTP) 4.128e-05 ± 7.22e-06 M, concentration(unknown compound) 2e-06 M, kcat/Km(GTP) 210 ± 10 M^-1 s^-1, concentration(GTP) 5e-05 to 0.0002 M, Vmax 0.0002482 ± 8.6e-06 M s^-1 g^-1, concentration(Mg2+) 0.04 M
  GTP + H2O => Phosphate + GDP; cofactor Mg2+; rate law Michaelis-Menten; recombinant; 37 °C; Km(GTP) 6.083e-05 ± 3.69e-05 M, concentration(unknown compound) 2e-06 M, kcat 0.0081 ± 0.001 s^-1, Vmax 0.0002282 ± 3.517e-05 M s^-1 g^-1, concentration(GTP) 5e-05 to 0.0002 M, concentration(Mg2+) 0.06 M, kcat/Km(GTP) 170 ± 10 M^-1 s^-1
  GTP + H2O => GDP + Phosphate; inhibited by Mg2+; rate law Michaelis-Menten; recombinant; 37 °C; Km(GTP) 0.000176 ± 8.16e-05 M, Vmax 0.0002162 ± 7.65e-05 M s^-1 g^-1, kcat/Km(GTP) 6 M^-1 s^-1, kcat 0.0044 ± 0.0007 s^-1, concentration(GTP) 5e-05 to 0.0002 M, concentration(Mg2+) 0.1 M, concentration(unknown compound) 2e-06 M
  H2O + GTP => Phosphate + GDP; cofactor Mn2+; rate law Michaelis-Menten; recombinant; 37 °C; kcat 0.0102 ± 0.002 s^-1, concentration(GTP) 5e-05 to 0.0002 M, concentration(unknown compound) 2e-06 M, kcat/Km(GTP) 59 ± 6 M^-1 s^-1, Km(GTP) 0.0001764 ± 6.743e-05 M, concentration(Mn2+) 0.01 M, Vmax 0.0001498 ± 5.5e-06 M s^-1 g^-1
  H2O + GTP => Phosphate + GDP; cofactor Mn2+; rate law Michaelis-Menten; recombinant; 37 °C; Km(GTP) 6.586e-05 M, concentration(Mn2+) 0.02 M, kcat/Km(GTP) 200 M^-1 s^-1, Vmax 0.0002282 ± 8.767e-05 M s^-1 g^-1, concentration(GTP) 5e-05 to 0.0002 M, kcat 0.008 ± 0.0007 s^-1, concentration(unknown compound) 2e-06 M
  H2O + GTP => Phosphate + GDP; cofactor Mn2+; rate law Michaelis-Menten; recombinant; 37 °C; concentration(Mn2+) 0.04 M, concentration(GTP) 5e-05 to 0.0002 M, kcat 0.0087 ± 0.0006 s^-1, concentration(unknown compound) 2e-06 M, Vmax 0.0002467 ± 1.95e-05 M s^-1 g^-1, kcat/Km(GTP) 200 ± 46 M^-1 s^-1, Km(GTP) 4.276e-05 ± 1.122e-05 M
  H2O + GTP => GDP + Phosphate; cofactor Mn2+; rate law Michaelis-Menten; recombinant; 37 °C; concentration(Mn2+) 0.06 M, Km(GTP) 2.162e-05 ± 4.37e-06 M, concentration(unknown compound) 2e-06 M, kcat 0.0053 ± 0.0001 s^-1, Vmax 0.0002888 ± 7.75e-05 M s^-1 g^-1, concentration(GTP) 5e-05 to 0.0002 M, kcat/Km(GTP) 200 ± 60 M^-1 s^-1
  GTP + H2O => GDP + Phosphate; cofactor Mn2+; rate law Michaelis-Menten; recombinant; 37 °C; concentration(Mn2+) 0.1 M, concentration(GTP) 5e-05 to 0.0002 M, kcat 0.0077 ± 0.0005 s^-1, concentration(unknown compound) 2e-06 M, kcat/Km(GTP) 130 ± 8.3 M^-1 s^-1, Vmax 0.0002193 ± 1.427e-05 M s^-1 g^-1, Km(GTP) 2.499e-05 ± 3.74e-06 M
  GTP + H2O => Phosphate + GDP; rate law Michaelis-Menten; recombinant; 37 °C; Vmax 0.0003078 ± 2.8e-05 M s^-1 g^-1, concentration(Glycerol) 0.1, kcat/Km(GTP) 980 ± 180 M^-1 s^-1, kcat 0.0109 ± 0.001 s^-1, concentration(GTP) 5e-05 to 0.0002 M, concentration(unknown compound) 2e-06 M, Km(GTP) 1.152e-05 ± 3.19e-06 M
  GTP + H2O => Phosphate + GDP; rate law Michaelis-Menten; recombinant; 37 °C; concentration(Glycerol) 0.2, concentration(unknown compound) 2e-06 M, kcat/Km(GTP) 750 ± 20 M^-1 s^-1, Vmax 0.000294 ± 3.15e-05 M s^-1 g^-1, Km(GTP) 1.389e-05 ± 1.87e-06 M, concentration(GTP) 5e-05 to 0.0002 M, kcat 0.01044 ± 0.00112 s^-1
  GTP + H2O => Phosphate + GDP; rate law Michaelis-Menten; recombinant; 37 °C; Vmax 0.0002922 ± 1.983e-05 M s^-1 g^-1, kcat/Km(GTP) 2080 ± 1770 M^-1 s^-1, kcat 0.01038 ± 0.00071 s^-1, concentration(Glycerol) 0.3, concentration(unknown compound) 2e-06 M, Km(GTP) 8.52e-06 ± 6.94e-06 M, concentration(GTP) 5e-05 to 0.0002 M
  H2O + GTP => Phosphate + GDP; cofactor Mg2+; rate law Michaelis-Menten; recombinant; 37 °C; concentration(Mg2+) 0 M, Km(GTP) 3.75e-05 ± 1.75e-06 M, Vmax 4.583e-05 to 0.0001715 ± 2.083e-05 M s^-1 g^-1, concentration(GTP) 0 to 0.0001 M, concentration(unknown compound) 2e-06 M
  H2O + GTP => GDP + Phosphate; cofactor Mg2+; rate law Michaelis-Menten; recombinant; 37 °C; concentration(Mg2+) 0.01 M, kcat/Km(GTP) 90 ± 4 M^-1 s^-1, concentration(unknown compound) 2e-06 M, kcat 0.0079 ± 0.0001 s^-1, concentration(GTP) 5e-05 to 0.0002 M, concentration(GDP) 0.0001 M, Km(GTP) 8.355e-05 ± 7.204e-06 M, Vmax 0.0002197 ± 7.717e-06 M s^-1 g^-1
  GTP + H2O => GDP + Phosphate; cofactor Mg2+
  H2O + GTP => Phosphate + GDP; cofactor Mg2+
Rattus norvegicus: Acting on GTP to facilitate cellular and subcellular movement (EC 3.6.5).
  GTP + H2O => GDP + Phosphate; pH 7.5, 37 °C; concentration(GTP) 0.0001 M, Km(GTP) 5.2e-07 ± 5e-08 M
Rattus norvegicus: Acting on GTP to facilitate cellular and subcellular movement (EC 3.6.5), Gnai1 (P10824), ADRA2A (P18871), ADRA2A (P18871). Source: Agonist occupation of an alpha2A-adrenoreceptor-Gi1alpha fusion protein results in activation of both receptor-linked and endogenous Gi proteins (PMID 9553093).
  GTP + H2O => Phosphate + GDP; tissue fibroblast; pH 7.5, 37 °C; Km(GTP) 2.6e-07 ± 7e-08 M, concentration(GTP) 0.0001 M
Rattus norvegicus: heterotrimeric G-protein GTPase (EC 3.6.5.1).
  GTP + H2O => GDP + Phosphate; recombinant; pH 8, 20 °C; concentration(unknown compound) 6e-08 to 1.2e-07 M, concentration(GTP) 0.0001 M, kcat 0.03667 ± 0.005 s^-1
  GTP + H2O => GDP + Phosphate; recombinant; pH 8, 20 °C; concentration(GTP) 0.0001 M, concentration(unknown compound) 6e-08 to 1.2e-07 M, kcat 0.04 ± 0.001667 s^-1
  GTP + H2O => Phosphate + GDP; recombinant; pH 8, 20 °C; kcat 0.03 ± 0.003333 s^-1, concentration(unknown compound) 6e-08 to 1.2e-07 M, concentration(GTP) 0.0001 M
Rattus norvegicus: heterotrimeric G-protein GTPase (EC 3.6.5.1), Gnai2 (P04897). Source: Purification and characterization of Go alpha and three types of Gi alpha after expression in Escherichia coli (PMID 2159473).
  H2O + GTP => Phosphate + GDP; recombinant; pH 8, 20 °C; concentration(GTP) 0.0001 M, kcat 0.045 ± 0.006667 s^-1, concentration(unknown compound) 6e-08 to 1.2e-07 M
SARS coronavirus: nucleoside-triphosphatase (EC 3.6.1.15). Source: The severe acute respiratory syndrome (SARS) coronavirus NTPase/helicase belongs to a distinct class of 5` to 3` viral helicases (PMID 12917423).
  GTP + H2O => Phosphate + GDP; rate law Michaelis-Menten; recombinant; pH 6.6, 25 °C; kcat/Km(GTP) 2.7e+04 M^-1 s^-1, kcat 5.4 s^-1, concentration(GTP) 0 to 0.003 M, concentration(unknown compound) 8e-09 M, Km(GTP) 0.0002 M
Semliki forest virus: signal-recognition-particle GTPase (EC 3.6.5.4), P08411. Source: Identification of a novel function of the alphavirus capping apparatus. RNA 5'-triphosphatase activity of Nsp2 (PMID 10748213).
  GTP + H2O => GDP + Phosphate; rate law Michaelis-Menten; recombinant; pH 7.5, 37 °C; kcat 3.833 s^-1, Vmax 3.833e-08 M s^-1, Km(GTP) 9e-05 M, concentration(unknown compound) 1e-08 M, concentration(GTP) 2.5e-05 to 0.0001 M
Solanum lycopersicum: acid phosphatase (EC 3.1.3.2), P83379. Source: Purification and characterization of two secreted purple acid phosphatase isozymes from phosphate-starved tomato (Lycopersicon esculentum) cell cultures (PMID 12473124).
  H2O + GTP => GDP + Phosphate; rate law Michaelis-Menten; pH 5.3, 40 °C; Km(GTP) 0.0054 M, Vmax 0.008334 katal g^-1, concentration(GTP) 0 to 0.005 M, specific enz. activity 4.167e-07 to 4.167e-06 katal l^-1, Vmax/Km(GTP) 1.55 katal M^-1 g^-1
Solanum lycopersicum: acid phosphatase (EC 3.1.3.2), P83380. Source: Purification and characterization of two secreted purple acid phosphatase isozymes from phosphate-starved tomato (Lycopersicon esculentum) cell cultures (PMID 12473124).
  H2O + GTP => GDP + Phosphate; rate law Michaelis-Menten; pH 5.3, 40 °C; Vmax/Km(GTP) 0.5 katal M^-1 g^-1, Vmax 0.0043 katal g^-1, specific enz. activity 4.167e-07 to 4.167e-06 katal l^-1, Km(GTP) 0.0086 M, concentration(GTP) 0 to 0.005 M
Streptococcus mutans: Acting on GTP to facilitate cellular and subcellular movement (EC 3.6.5), era (P37214). Source: Expression, purification, and characterization of a novel G protein, SGP, from Streptococcus mutans (PMID 7790064).
  H2O + GTP => GDP + Phosphate; cofactor Mg2+; rate law Michaelis-Menten; recombinant; pH 7.5, 37 °C; Km(GTP) 5.9e-06 M, concentration(unknown compound) 5e-07 M, concentration(GTP) 0 to 1e-05 M, concentration(Mg2+) 0.01 M
Streptococcus pneumoniae: small monomeric GTPase (EC 3.6.5.2), era (P0A3C4). Source: Biochemical and molecular analyses of the C-terminal domain of Era GTPase from Streptococcus pneumoniae (PMID 10220158).
  H2O + GTP => GDP + Phosphate; recombinant; pH 7.5, 23 °C; Kd(GTP) 4.2e-06 M, Km(GTP) 0.00043 M, concentration(unknown compound) 1.17e-06 M, concentration(GTP) 1.5e-05 to 0.002 M, kcat 0.003333 s^-1
  GTP + H2O => Phosphate + GDP
Sulfolobus solfataricus: protein-synthesizing GTPase (EC 3.6.5.3), hflX (Q980M3). Source: Functional study on GTP hydrolysis by the GTP-binding protein from Sulfolobus solfataricus, a member of the HflX family (PMID 20400571).
  H2O + GTP => Phosphate + GDP
  H2O + GTP => GDP + Phosphate
  GTP + H2O => GDP + Phosphate